Glycerophospholipid metabolism in Corynebacterium striatum
Subsystem of iCstr1115FB23 (BioModels MODEL2304270002), a genome-scale metabolic model of Corynebacterium striatum. It holds 2 reactions and 2 genes.

reaction | equation | compartment | EC | gene rule | PMID
Glycerol 3 phosphate dehydrogenase  NAD | Dihydroxyacetone phosphate + H+ + NADH <-> Glycerol 3-phosphate + NAD+ | default | 1.1.1.8, 1.1.1.94 | I6I72_RS00930 | -
Glycerophosphodiester phosphodiesterase (Glycerophosphoethanolamine) | Sn-Glycero-3-phosphoethanolamine + H2O -> Ethanolamine + Glycerol 3-phosphate + H+ | default | 3.1.4.2, 3.1.4.46 | I6I72_RS08380 | -